Organism: Dictyostelium discoideum (Social amoeba)

Member: Nuclear protein localization protein 4 homolog, gene nploc4, UniProt Q54GD3
  Function: May be part of a complex that binds ubiquitinated proteins and that is necessary for the export of misfolded proteins from the ER to the cytoplasm, where they are degraded by the proteasome.
Member: Ubiquitin fusion degradation protein 1 homolog, gene ufd1, UniProt Q55BK0
  Function: Functions at a post-ubiquitation step in the ubiquitin fusion degradation (UFD) pathway.

Pathway: proteasomal ubiquitin-dependent pathway (protein degradation) in Dictyostelium discoideum (Social amoeba).
